Ortholog: coiled-coil domain-containing protein 13
KEGG ortholog K27917
Symbol: CCDC13

Functional classification:
KEGG Orthology (KO) > Brite Hierarchies > Protein families: signaling and cellular processes > Cilium and associated proteins
Cilium and associated proteins > Primary cilia and associated proteins > Other primary cilia associated proteins

Genes in model organisms:
Homo sapiens (human): CCDC13
Mus musculus (house mouse): Ccdc13
Drosophila melanogaster (fruit fly): CG13032
Rattus norvegicus (rat): Ccdc13
Danio rerio (zebrafish): ccdc13

References:
Staples CJ et al. Ccdc13 is a novel human centriolar satellite protein required for ciliogenesis and genome stability. J Cell Sci 127:2910-9 (2014) PMID:24816561
